Relations of Homo sapiens ENTPD4 in Recon X, through Pathway Commons
Pathway Commons derived these pairs by rule from the database's reactions. Any PMIDs belong to those reactions, and may not test the pair.

ENTPD4 catalyses a step that follows the step catalysed by A4GALT [PMID 9556635, 10393803, 10747952, 10748143, 10858452]; A4GNT [PMID 9556635, 10393803, 10430883, 10858452]; ABO [PMID 2121736, 9556635, 10393803, 10858452, 11421346, 12198488]; B3GALNT1 [PMID 9556635, 10393803, 10858452]; B3GALT6 [PMID 9556635, 10393803, 10858452, 11551958, 12512856]; B3GAT2 [PMID 9506957, 9556635, 10393803, 10783264, 10858452, 12512856 and 1 more]; B3GAT3 [PMID 9506957, 9556635, 10393803, 10783264, 10858452, 12512856 and 1 more]; B3GNT2 [PMID 9405606, 9556635, 10393803, 10747980, 10858452, 11042166 and 5 more]; B3GNT3 [PMID 9405606, 9556635, 10072769, 10393803, 10747980, 10858452 and 5 more]; B3GNT4 [PMID 9405606, 9556635, 10393803, 10747980, 10858452, 11042166 and 4 more]; B3GNT5 [PMID 9556635, 10393803, 10858452]; B3GNT7 [PMID 9405606, 9556635, 10393803, 10747980, 10858452, 11042166 and 4 more]; B3GNT8 [PMID 9405606, 9556635, 10393803, 10747980, 10858452, 11042166 and 4 more]; B3GNTL1 [PMID 9405606, 9556635, 10393803, 10747980, 10858452, 11042166 and 4 more]; B4GALT1 [PMID 1903938, 3094506, 3144273, 9405390, 9435216, 9556635 and 6 more]; B4GALT5 [PMID 1903938, 3094506, 3144273, 9405390, 9435216, 9556635 and 5 more]; B4GALT6 [PMID 7930586, 9556635, 10393803, 10858452, 11172001]; B4GALT7 [PMID 1073568, 9556635, 10393803, 10438455, 10858452, 12512856]; B4GAT1 [PMID 9405606, 9556635, 10393803, 10747980, 10858452, 11042166 and 4 more]; C1GALT1 [PMID 9556635, 10393803, 10858452, 11677243]; CHPF [PMID 9556635, 10393803, 10858452, 11514575, 11788602, 12145278 and 6 more]; CHPF2 [PMID 9556635, 10393803, 10858452, 11514575, 12145278, 12512856 and 3 more]; CHSY1 [PMID 9556635, 10393803, 10858452, 11514575, 11788602, 12145278 and 6 more]; CHSY3 [PMID 9556635, 10393803, 10858452, 11514575, 11788602, 12145278 and 6 more]; CSGALNACT1 [PMID 9556635, 10393803, 10858452, 11514575, 11788602, 12163485 and 5 more].
ENTPD4 catalyses a step that follows the step catalysed by CSGALNACT2 [PMID 9556635, 10393803, 10858452, 11514575, 11788602, 12163485 and 5 more]; EXT1 [PMID 7550340, 8782816, 9037597, 9473480, 9479495, 9556635 and 8 more]; EXT2 [PMID 7550340, 8782816, 9037597, 9473480, 9479495, 9556635 and 8 more]; EXTL1 [PMID 7550340, 8782816, 9037597, 9473480, 9479495, 9556635 and 8 more]; EXTL3 [PMID 7550340, 8782816, 9037597, 9450183, 9473480, 9479495 and 10 more]; GALNT1 [PMID 9556635, 9765313, 10393803, 10767557, 10858452, 12417297 and 3 more]; GALNT11 [PMID 9556635, 9765313, 10393803, 10767557, 10858452, 12417297 and 3 more]; GALNT12 [PMID 9556635, 9765313, 10393803, 10767557, 10858452, 12417297 and 3 more]; GALNT13 [PMID 9556635, 9765313, 10393803, 10767557, 10858452, 12417297 and 3 more]; GALNT14 [PMID 9556635, 9765313, 10393803, 10767557, 10858452, 12417297 and 3 more]; GALNT15 [PMID 9556635, 9765313, 10393803, 10767557, 10858452, 12417297 and 3 more]; GALNT2 [PMID 9556635, 9765313, 10393803, 10767557, 10858452, 12417297 and 3 more]; GALNT3 [PMID 9556635, 9765313, 10393803, 10767557, 10858452, 12417297 and 3 more]; GALNT4 [PMID 9556635, 9765313, 10393803, 10767557, 10858452, 12417297 and 3 more]; GALNT5 [PMID 9556635, 9765313, 10393803, 10767557, 10858452, 12417297 and 3 more]; GALNT6 [PMID 9556635, 9765313, 10393803, 10767557, 10858452, 12417297 and 3 more]; GALNT7 [PMID 9556635, 9765313, 10393803, 10767557, 10858452, 12417297 and 3 more]; GALNT8 [PMID 9556635, 9765313, 10393803, 10767557, 10858452, 12417297 and 3 more]; GALNT9 [PMID 9556635, 9765313, 10393803, 10767557, 10858452, 12417297 and 3 more]; GBGT1 [PMID 9556635, 10393803, 10506200, 10858452]; GCNT1 [PMID 9556635, 9915862, 10393803, 10753916, 10858452]; GCNT3 [PMID 9556635, 9915862, 10393803, 10753916, 10858452]; GCNT4 [PMID 9556635, 9915862, 10393803, 10753916, 10858452]; LALBA [PMID 9556635, 10393803, 10858452, 11419947]; MGAT1 [PMID 9556635, 10393803, 10858452, 12621063].
ENTPD4 catalyses a step that follows the step catalysed by MGAT2 [PMID 9556635, 10393803, 10858452, 12621063]; MGAT3 [PMID 9556635, 10393803, 10858452]; MGAT4A [PMID 9556635, 10024668, 10372966, 10393803, 10858452]; MGAT5 [PMID 9556635, 10393803, 10858452].
ENTPD4 catalyses a step that precedes the step catalysed by SLC35A2 [PMID 8889805, 9010752, 9399569, 9556635, 9562625, 10393803 and 2 more]; SLC35A3 [PMID 1730575, 3093474, 9556635, 10393322, 10393803, 10858452 and 3 more]; SLC35B4 [PMID 1730575, 3093474, 9556635, 10393322, 10393803, 10858452 and 3 more]; SLC35D2 [PMID 1730575, 3093474, 9556635, 10393322, 10393803, 10858452 and 3 more].
ENTPD4 controls consumption of UDP(3-) [PMID 9556635, 10393803, 10858452].
ENTPD4 controls production of uridine 5'-monophosphate(2-) [PMID 9556635, 10393803, 10858452].